RHEA:42612: a plastoquinone + NADPH + (n+1) H(+)(in) = a plastoquinol + NADP(+) + n H(+)(out) (part 4 of 5)

Left side:
- a plastoquinone: POLYMER:9562; formula C8H8O2(C5H8)n, charge (0)(0)n; polymer of CHEBI:17757
- NADPH [NADPH(4−)]: CHEBI:57783; formula C21H26N7O17P3, charge -4; SMILES NC(=O)C1=CN([C@@H]2O[C@H](COP(=O)([O-])OP(=O)([O-])OC[C@H]3O[C@@H](n4cnc5c(N)ncnc54)[C@H](OP(=O)([O-])[O-])[C@@H]3O)[C@@H](O)[C@H]2O)C=CC1
- n+1 x H(+) [hydron] (inside): CHEBI:15378; formula H, charge 1; SMILES [H+]
Right side:
- a plastoquinol: POLYMER:9561; formula C8H10O2(C5H8)n, charge (0)(0)n; polymer of CHEBI:62192
- NADP(+) [NADP(3−)]: CHEBI:58349; formula C21H25N7O17P3, charge -3; SMILES NC(=O)c1ccc[n+]([C@@H]2O[C@H](COP(=O)([O-])OP(=O)([O-])OC[C@H]3O[C@@H](n4cnc5c(N)ncnc54)[C@H](OP(=O)([O-])[O-])[C@@H]3O)[C@@H](O)[C@H]2O)c1
- n x H(+) [hydron] (outside): CHEBI:15378; formula H, charge 1; SMILES [H+]
Status: approved, transport across a membrane, chemically balanced.

- Oryza sativa subsp. japonica (Rice): ndhC, NAD(P)H-quinone oxidoreductase subunit 3, chloroplastic (P0C322; by sequence model); ndhD, NAD(P)H-quinone oxidoreductase chain 4, chloroplastic (P0C325); ndhF, NAD(P)H-quinone oxidoreductase subunit 5, chloroplastic (P0C328); ndhG, NAD(P)H-quinone oxidoreductase subunit 6, chloroplastic (P0C331); ndhE, NAD(P)H-quinone oxidoreductase subunit 4L, chloroplastic (P0C334; by sequence model); ndhH, NAD(P)H-quinone oxidoreductase subunit H, chloroplastic (P0C337; by sequence model); ndhJ, NAD(P)H-quinone oxidoreductase subunit J, chloroplastic (P0C340; by sequence model); ndhK, NAD(P)H-quinone oxidoreductase subunit K, chloroplastic (P0C343; by sequence model); ndhI, NAD(P)H-quinone oxidoreductase subunit I, chloroplastic (P0C386; by sequence model); ndhB1, NAD(P)H-quinone oxidoreductase subunit 2 A, chloroplastic (P0CD22; by sequence model); ndhB2, NAD(P)H-quinone oxidoreductase subunit 2 B, chloroplastic (P0CD23; by sequence model); ndhA, NAD(P)H-quinone oxidoreductase subunit 1, chloroplastic (P12124; by sequence model); ndhM, NAD(P)H-quinone oxidoreductase subunit M, chloroplastic (Q7FB12; curator inference)
- Oteiza scandens (Climbing oteiza): ndhI, NAD(P)H-quinone oxidoreductase subunit I, chloroplastic (Q8HVN8; by sequence model)
- Oxypappus scaber: ndhI, NAD(P)H-quinone oxidoreductase subunit I, chloroplastic (Q8HVN7; by sequence model)
- Pachira aquatica (Guiana chestnut): ndhF, NAD(P)H-quinone oxidoreductase subunit 5, chloroplastic (Q9MVK2)
- Palafoxia arida (Spanish needles): ndhI, NAD(P)H-quinone oxidoreductase subunit I, chloroplastic (Q8HVN5; by sequence model)
- Panax ginseng (Korean ginseng): ndhB-A, NAD(P)H-quinone oxidoreductase subunit 2 A, chloroplastic (P0CD24; by sequence model); ndhB2, NAD(P)H-quinone oxidoreductase subunit 2 B, chloroplastic (P0CD25; by sequence model); ndhH, NAD(P)H-quinone oxidoreductase subunit H, chloroplastic (Q68RV0; by sequence model); ndhA, NAD(P)H-quinone oxidoreductase subunit 1, chloroplastic (Q68RV1; by sequence model); ndhI, NAD(P)H-quinone oxidoreductase subunit I, chloroplastic (Q68RV2; by sequence model); ndhG, NAD(P)H-quinone oxidoreductase subunit 6, chloroplastic (Q68RV3); ndhE, NAD(P)H-quinone oxidoreductase subunit 4L, chloroplastic (Q68RV4; by sequence model); ndhD, NAD(P)H-quinone oxidoreductase chain 4, chloroplastic (Q68RV6; by sequence model); ndhF, NAD(P)H-quinone oxidoreductase subunit 5, chloroplastic (Q68RV9); ndhC, NAD(P)H-quinone oxidoreductase subunit 3, chloroplastic (Q68S01; by sequence model); ndhK, NAD(P)H-quinone oxidoreductase subunit K, chloroplastic (Q68S02; by sequence model); ndhJ, NAD(P)H-quinone oxidoreductase subunit J, chloroplastic (Q68S03; by sequence model)
- Parasynechococcus marenigrum (strain WH8102): ndhH, NAD(P)H-quinone oxidoreductase subunit H (Q7U3X8; by sequence model); ndhA, NAD(P)H-quinone oxidoreductase subunit 1 (Q7U402; by sequence model); ndhI, NAD(P)H-quinone oxidoreductase subunit I (Q7U403; by sequence model); ndhD, NAD(P)H-quinone oxidoreductase chain 4 (Q7U413; by sequence model); ndhM, NAD(P)H-quinone oxidoreductase subunit M (Q7U417; by sequence model); ndhO, NAD(P)H-quinone oxidoreductase subunit O (Q7U453; by sequence model); ndhN, NAD(P)H-quinone oxidoreductase subunit N (Q7U4K1; by sequence model); ndhB, NAD(P)H-quinone oxidoreductase subunit 2 (Q7U538; by sequence model); ndhL, NAD(P)H-quinone oxidoreductase subunit L (Q7U620; by sequence model); ndhJ, NAD(P)H-quinone oxidoreductase subunit J (Q7U9P4; by sequence model); ndhK, NAD(P)H-quinone oxidoreductase subunit K (Q7U9P5; by sequence model); ndhC, NAD(P)H-quinone oxidoreductase subunit 3 (Q7U9P6; by sequence model)
- Parthenium hysterophorus (Santa Maria feverfew): ndhI, NAD(P)H-quinone oxidoreductase subunit I, chloroplastic (Q8HVN4; by sequence model)
- Paulinella chromatophora (Freshwater filose amoeba): ndhL, NAD(P)H-quinone oxidoreductase subunit L, organellar chromatophore (B1X3F0; by sequence model); ndhO, NAD(P)H-quinone oxidoreductase subunit O, organellar chromatophore (B1X470; by sequence model); ndhM, NAD(P)H-quinone oxidoreductase subunit M, organellar chromatophore (B1X487; by sequence model); ndhF1, NAD(P)H-quinone oxidoreductase subunit 5, organellar chromatophore 1 (B1X491); ndhE, NAD(P)H-quinone oxidoreductase subunit 4L, organellar chromatophore (B1X495; by sequence model); ndhG, NAD(P)H-quinone oxidoreductase subunit 6, organellar chromatophore (B1X496); ndhC, NAD(P)H-quinone oxidoreductase subunit 3, organellar chromatophore (B1X4R1; by sequence model); ndhN, NAD(P)H-quinone oxidoreductase subunit N, organellar chromatophore (B1X509; by sequence model); ndhB, NAD(P)H-quinone oxidoreductase subunit 2, organellar chromatophore (B1X5D6; by sequence model); ndhF2, NAD(P)H-quinone oxidoreductase subunit 5, organellar chromatophore 2 (B1X5V5)
- Pelargonium hortorum (Common geranium) (Pelargonium inquinans x Pelargonium zonale): ndhB1, NAD(P)H-quinone oxidoreductase subunit 2 A, chloroplastic (P0CD26; by sequence model); ndhB2, NAD(P)H-quinone oxidoreductase subunit 2 B, chloroplastic (P0CD27; by sequence model); ndhF, NAD(P)H-quinone oxidoreductase subunit 5, chloroplastic (Q06FL7); ndhH, NAD(P)H-quinone oxidoreductase subunit H, chloroplastic (Q06FP8; by sequence model); ndhA, NAD(P)H-quinone oxidoreductase subunit 1, chloroplastic (Q06FP9; by sequence model); ndhI, NAD(P)H-quinone oxidoreductase subunit I, chloroplastic (Q06FQ0; by sequence model); ndhG, NAD(P)H-quinone oxidoreductase subunit 6, chloroplastic (Q06FQ1); ndhE, NAD(P)H-quinone oxidoreductase subunit 4L, chloroplastic (Q06FQ2; by sequence model); ndhD, NAD(P)H-quinone oxidoreductase chain 4, chloroplastic (Q06FQ4; by sequence model); ndhC, NAD(P)H-quinone oxidoreductase subunit 3, chloroplastic (Q06FV5; by sequence model); ndhK, NAD(P)H-quinone oxidoreductase subunit K, chloroplastic (Q06FV6; by sequence model); ndhJ, NAD(P)H-quinone oxidoreductase subunit J, chloroplastic (Q06FV7; by sequence model)
- Pentanema britannica (British yellowhead) (Inula britannica): ndhI, NAD(P)H-quinone oxidoreductase subunit I, chloroplastic (Q8HVR0; by sequence model)
- Pentatrichia integra (Rock-climbing daisy) (Anisothrix integra): ndhF, NAD(P)H-quinone oxidoreductase subunit 5, chloroplastic (P51096)
- Pericome caudata (Mountain tail-leaf) (Taper leaf): ndhI, NAD(P)H-quinone oxidoreductase subunit I, chloroplastic (Q8HVN3; by sequence model)
- Perymeniopsis ovalifolia (Oval-leaved perymeniopsis) (Oyedaea ovalifolia): ndhI, NAD(P)H-quinone oxidoreductase subunit I, chloroplastic (Q8HVN1; by sequence model)
- Perymenium macrocephalum: ndhI, NAD(P)H-quinone oxidoreductase subunit I, chloroplastic (Q8HVL1; by sequence model)
- Peucephyllum schottii (Schott's pygmycedar): ndhI, NAD(P)H-quinone oxidoreductase subunit I, chloroplastic (Q8HVM9; by sequence model)
- Phaneroglossa bolusii (Senecio bolusii): ndhI, NAD(P)H-quinone oxidoreductase subunit I, chloroplastic (Q8HVM8; by sequence model)
- Phaseolus vulgaris (Kidney bean) (French bean): ndhC, NAD(P)H-quinone oxidoreductase subunit 3, chloroplastic (A4GG92; by sequence model); ndhK, NAD(P)H-quinone oxidoreductase subunit K, chloroplastic (A4GG93; by sequence model); ndhJ, NAD(P)H-quinone oxidoreductase subunit J, chloroplastic (A4GG94; by sequence model); ndhF, NAD(P)H-quinone oxidoreductase subunit 5, chloroplastic (A4GGE3); ndhD, NAD(P)H-quinone oxidoreductase chain 4, chloroplastic (A4GGE6; by sequence model); ndhE, NAD(P)H-quinone oxidoreductase subunit 4L, chloroplastic (A4GGE8; by sequence model); ndhG, NAD(P)H-quinone oxidoreductase subunit 6, chloroplastic (A4GGE9); ndhI, NAD(P)H-quinone oxidoreductase subunit I, chloroplastic (A4GGF0; by sequence model); ndhA, NAD(P)H-quinone oxidoreductase subunit 1, chloroplastic (A4GGF1; by sequence model); ndhH, NAD(P)H-quinone oxidoreductase subunit H, chloroplastic (A4GGF2; by sequence model); ndhB1, NAD(P)H-quinone oxidoreductase subunit 2 A, chloroplastic (P0CD28; by sequence model); ndhB2, NAD(P)H-quinone oxidoreductase subunit 2 B, chloroplastic (P0CD29; by sequence model)
- Philactis zinnioides: ndhI, NAD(P)H-quinone oxidoreductase subunit I, chloroplastic (Q8HVM7; by sequence model)
- Phoenix dactylifera (Date palm): ndhI, NAD(P)H-quinone oxidoreductase subunit I, chloroplastic (Q85Y15)
- Phormium tenax (New Zealand flax): ndhB, NAD(P)H-quinone oxidoreductase subunit 2, chloroplastic (Q67IE2; by sequence model)
- Physcomitrium patens (Spreading-leaved earth moss) (Physcomitrella patens): ndhM, NAD(P)H-quinone oxidoreductase subunit M, chloroplastic (A9THA7; curator inference); ndhH, NAD(P)H-quinone oxidoreductase subunit H, chloroplastic (Q6YXP7; by sequence model); ndhA, NAD(P)H-quinone oxidoreductase subunit 1, chloroplastic (Q6YXP8; by sequence model); ndhI, NAD(P)H-quinone oxidoreductase subunit I, chloroplastic (Q6YXP9; by sequence model); ndhG, NAD(P)H-quinone oxidoreductase subunit 6, chloroplastic (Q6YXQ0); ndhE, NAD(P)H-quinone oxidoreductase subunit 4L, chloroplastic (Q6YXQ1; by sequence model); ndhD, NAD(P)H-quinone oxidoreductase chain 4, chloroplastic (Q6YXQ3; by sequence model); ndhF, NAD(P)H-quinone oxidoreductase subunit 5, chloroplastic (Q6YXQ6); ndhJ, NAD(P)H-quinone oxidoreductase subunit J, chloroplastic (Q6YXQ8; by sequence model); ndhK, NAD(P)H-quinone oxidoreductase subunit K, chloroplastic (Q6YXQ9; by sequence model); ndhC, NAD(P)H-quinone oxidoreductase subunit 3, chloroplastic (Q6YXR0; by sequence model); ndhB, NAD(P)H-quinone oxidoreductase subunit 2, chloroplastic (Q6YXR9; by sequence model)
- Picosynechococcus sp. (strain ATCC 27264 / PCC 7002 / PR-6) (Agmenellum quadruplicatum): ndhD1, NAD(P)H-quinone oxidoreductase chain 4 1 (B1XHP2; by sequence model); ndhO, NAD(P)H-quinone oxidoreductase subunit O (B1XI93; by sequence model); ndhD3, NAD(P)H-quinone oxidoreductase chain 4 3 (B1XJL9; by sequence model); ndhN, NAD(P)H-quinone oxidoreductase subunit N (B1XK97; by sequence model); ndhK, NAD(P)H-quinone oxidoreductase subunit K (B1XMK4; by sequence model); ndhM, NAD(P)H-quinone oxidoreductase subunit M (B1XPU8; by sequence model); ndhF, NAD(P)H-quinone oxidoreductase chain 5 (P31971); ndhL, NAD(P)H-quinone oxidoreductase subunit L (Q8KX34; by sequence model); ndhH, NAD(P)H-quinone oxidoreductase subunit H (Q8KX37; by sequence model); ndhJ, NAD(P)H-quinone oxidoreductase subunit J (Q8KX38; by sequence model); ndhC, NAD(P)H-quinone oxidoreductase subunit 3 (Q8KX40; by sequence model); ndhD2, NAD(P)H-quinone oxidoreductase chain 4 2 (Q8KX53; by sequence model); ndhB, NAD(P)H-quinone oxidoreductase subunit 2 (Q8KX56; by sequence model); ndhI, NAD(P)H-quinone oxidoreductase subunit I (Q8KX59); ndhA, NAD(P)H-quinone oxidoreductase subunit 1 (Q8KX60; by sequence model)
- Picradeniopsis absinthifolia (Hairyseed bahia) (Bahia absinthifolia): ndhI, NAD(P)H-quinone oxidoreductase subunit I, chloroplastic (Q8HVV4; by sequence model)
- Piper cenocladum (Ant piper): ndhB1, NAD(P)H-quinone oxidoreductase subunit 2 A, chloroplastic (P0CD30; by sequence model); ndhB2, NAD(P)H-quinone oxidoreductase subunit 2 B, chloroplastic (P0CD31; by sequence model); ndhF, NAD(P)H-quinone oxidoreductase subunit 5, chloroplastic (Q06GK2); ndhE, NAD(P)H-quinone oxidoreductase subunit 4L, chloroplastic (Q06GK7; by sequence model); ndhG, NAD(P)H-quinone oxidoreductase subunit 6, chloroplastic (Q06GK8); ndhI, NAD(P)H-quinone oxidoreductase subunit I, chloroplastic (Q06GK9; by sequence model); ndhA, NAD(P)H-quinone oxidoreductase subunit 1, chloroplastic (Q06GL0; by sequence model); ndhH, NAD(P)H-quinone oxidoreductase subunit H, chloroplastic (Q06GL1; by sequence model); ndhC, NAD(P)H-quinone oxidoreductase subunit 3, chloroplastic (Q06GQ5; by sequence model); ndhK, NAD(P)H-quinone oxidoreductase subunit K, chloroplastic (Q06GQ6; by sequence model); ndhJ, NAD(P)H-quinone oxidoreductase subunit J, chloroplastic (Q06GQ7; by sequence model)
- Platanus occidentalis (Sycamore) (American plane tree): ndhB1, NAD(P)H-quinone oxidoreductase subunit 2 A, chloroplastic (P0CD32; by sequence model); ndhB2, NAD(P)H-quinone oxidoreductase subunit 2 B, chloroplastic (P0CD33; by sequence model); ndhH, NAD(P)H-quinone oxidoreductase subunit H, chloroplastic (Q09FZ0; by sequence model); ndhA, NAD(P)H-quinone oxidoreductase subunit 1, chloroplastic (Q09FZ1; by sequence model); ndhI, NAD(P)H-quinone oxidoreductase subunit I, chloroplastic (Q09FZ2; by sequence model); ndhG, NAD(P)H-quinone oxidoreductase subunit 6, chloroplastic (Q09FZ3); ndhE, NAD(P)H-quinone oxidoreductase subunit 4L, chloroplastic (Q09FZ4; by sequence model); ndhD, NAD(P)H-quinone oxidoreductase chain 4, chloroplastic (Q09FZ6; by sequence model); ndhF, NAD(P)H-quinone oxidoreductase subunit 5, chloroplastic (Q09FZ9); ndhC, NAD(P)H-quinone oxidoreductase subunit 3, chloroplastic (Q09G41; by sequence model); ndhK, NAD(P)H-quinone oxidoreductase subunit K, chloroplastic (Q09G42; by sequence model); ndhJ, NAD(P)H-quinone oxidoreductase subunit J, chloroplastic (Q09G43; by sequence model)
- Poa pratensis (Kentucky bluegrass) (Phalaris japonica): ndhF, NAD(P)H-quinone oxidoreductase subunit 5, chloroplastic (Q32880)
- Podachaenium eminens (Giant tree daisy): ndhI, NAD(P)H-quinone oxidoreductase subunit I, chloroplastic (Q8HVM6; by sequence model)
- Polymnia canadensis (White-flowered leaf-cup): ndhI, NAD(P)H-quinone oxidoreductase subunit I, chloroplastic (Q8HVM5; by sequence model)
- Populus alba (White poplar): ndhH, NAD(P)H-quinone oxidoreductase subunit H, chloroplastic (Q14FA2; by sequence model); ndhA, NAD(P)H-quinone oxidoreductase subunit 1, chloroplastic (Q14FA3; by sequence model); ndhI, NAD(P)H-quinone oxidoreductase subunit I, chloroplastic (Q14FA4; by sequence model); ndhG, NAD(P)H-quinone oxidoreductase subunit 6, chloroplastic (Q14FA5); ndhE, NAD(P)H-quinone oxidoreductase subunit 4L, chloroplastic (Q14FA6; by sequence model); ndhD, NAD(P)H-quinone oxidoreductase chain 4, chloroplastic (Q14FA8; by sequence model); ndhF, NAD(P)H-quinone oxidoreductase subunit 5, chloroplastic (Q14FB0); ndhC, NAD(P)H-quinone oxidoreductase subunit 3, chloroplastic (Q14FF2; by sequence model); ndhK, NAD(P)H-quinone oxidoreductase subunit K, chloroplastic (Q14FF3; by sequence model); ndhJ, NAD(P)H-quinone oxidoreductase subunit J, chloroplastic (Q14FF4; by sequence model)
- Populus jackii (Balm of Gilead) (Populus deltoides x Populus balsamifera): ndhM, NAD(P)H-quinone oxidoreductase subunit M, chloroplastic (A9PJQ8; curator inference)
- Populus trichocarpa (Western balsam poplar) (Populus balsamifera subsp. trichocarpa): ndhJ, NAD(P)H-quinone oxidoreductase subunit J, chloroplastic (A4GYR3; by sequence model); ndhK, NAD(P)H-quinone oxidoreductase subunit K, chloroplastic (A4GYR4; by sequence model); ndhC, NAD(P)H-quinone oxidoreductase subunit 3, chloroplastic (A4GYR5; by sequence model); ndhF, NAD(P)H-quinone oxidoreductase subunit 5, chloroplastic (A4GYW4); ndhD, NAD(P)H-quinone oxidoreductase chain 4, chloroplastic (A4GYW6; by sequence model); ndhE, NAD(P)H-quinone oxidoreductase subunit 4L, chloroplastic (A4GYW8; by sequence model); ndhG, NAD(P)H-quinone oxidoreductase subunit 6, chloroplastic (A4GYW9); ndhI, NAD(P)H-quinone oxidoreductase subunit I, chloroplastic (A4GYX0; by sequence model); ndhA, NAD(P)H-quinone oxidoreductase subunit 1, chloroplastic (A4GYX1; by sequence model); ndhH, NAD(P)H-quinone oxidoreductase subunit H, chloroplastic (A4GYX2; by sequence model); ndhB1, NAD(P)H-quinone oxidoreductase subunit 2 A, chloroplastic (P0CD34; by sequence model); ndhB2, NAD(P)H-quinone oxidoreductase subunit 2 B, chloroplastic (P0CD35; by sequence model)
- Prochlorococcus marinus (strain AS9601): ndhO, NAD(P)H-quinone oxidoreductase subunit O (A2BNR6; by sequence model); ndhM, NAD(P)H-quinone oxidoreductase subunit M (A2BNT9; by sequence model); ndhD, NAD(P)H-quinone oxidoreductase chain 4 (A2BNU4; by sequence model); ndhI, NAD(P)H-quinone oxidoreductase subunit I (A2BNV4; by sequence model); ndhA, NAD(P)H-quinone oxidoreductase subunit 1 (A2BNV5; by sequence model); ndhH, NAD(P)H-quinone oxidoreductase subunit H (A2BNW7; by sequence model); ndhJ, NAD(P)H-quinone oxidoreductase subunit J (A2BP92; by sequence model); ndhK, NAD(P)H-quinone oxidoreductase subunit K (A2BP93; by sequence model); ndhC, NAD(P)H-quinone oxidoreductase subunit 3 (A2BP94; by sequence model); ndhB, NAD(P)H-quinone oxidoreductase subunit 2 (A2BPR7; by sequence model); ndhL, NAD(P)H-quinone oxidoreductase subunit L (A2BQ51; by sequence model); ndhN, NAD(P)H-quinone oxidoreductase subunit N (A2BTD8; by sequence model)
- Prochlorococcus marinus (strain MIT 9211): ndhN, NAD(P)H-quinone oxidoreductase subunit N (A9BCP8; by sequence model); ndhO, NAD(P)H-quinone oxidoreductase subunit O (A9BCX9; by sequence model); ndhM, NAD(P)H-quinone oxidoreductase subunit M (A9BD03; by sequence model); ndhD, NAD(P)H-quinone oxidoreductase chain 4 (A9BD08; by sequence model); ndhI, NAD(P)H-quinone oxidoreductase subunit I (A9BD19; by sequence model); ndhH, NAD(P)H-quinone oxidoreductase subunit H (A9BD33; by sequence model); ndhJ, NAD(P)H-quinone oxidoreductase subunit J (A9BDT9; by sequence model); ndhK, NAD(P)H-quinone oxidoreductase subunit K (A9BDU0; by sequence model); ndhC, NAD(P)H-quinone oxidoreductase subunit 3 (A9BDU1; by sequence model); ndhL, NAD(P)H-quinone oxidoreductase subunit L (P0C8E5)
- Prochlorococcus marinus (strain MIT 9215): ndhO, NAD(P)H-quinone oxidoreductase subunit O (A8G2C7; by sequence model); ndhM, NAD(P)H-quinone oxidoreductase subunit M (A8G2F0; by sequence model); ndhD, NAD(P)H-quinone oxidoreductase chain 4 (A8G2F5; by sequence model); ndhI, NAD(P)H-quinone oxidoreductase subunit I (A8G2G5; by sequence model); ndhA, NAD(P)H-quinone oxidoreductase subunit 1 (A8G2G6; by sequence model); ndhH, NAD(P)H-quinone oxidoreductase subunit H (A8G2H8; by sequence model); ndhJ, NAD(P)H-quinone oxidoreductase subunit J (A8G2V3; by sequence model); ndhK, NAD(P)H-quinone oxidoreductase subunit K (A8G2V4; by sequence model); ndhC, NAD(P)H-quinone oxidoreductase subunit 3 (A8G2V5; by sequence model); ndhB, NAD(P)H-quinone oxidoreductase subunit 2 (A8G3E9; by sequence model); ndhN, NAD(P)H-quinone oxidoreductase subunit N (A8G763; by sequence model); ndhL, NAD(P)H-quinone oxidoreductase subunit L (P0C8E6)
- Prochlorococcus marinus (strain MIT 9301): ndhO, NAD(P)H-quinone oxidoreductase subunit O (A3PAI6; by sequence model); ndhM, NAD(P)H-quinone oxidoreductase subunit M (A3PAL2; by sequence model); ndhD, NAD(P)H-quinone oxidoreductase chain 4 (A3PAL7; by sequence model); ndhI, NAD(P)H-quinone oxidoreductase subunit I (A3PAM7; by sequence model); ndhA, NAD(P)H-quinone oxidoreductase subunit 1 (A3PAM8; by sequence model); ndhH, NAD(P)H-quinone oxidoreductase subunit H (A3PAP0; by sequence model); ndhK, NAD(P)H-quinone oxidoreductase subunit K (A3PB15; by sequence model); ndhC, NAD(P)H-quinone oxidoreductase subunit 3 (A3PB16; by sequence model); ndhB, NAD(P)H-quinone oxidoreductase subunit 2 (A3PBF7; by sequence model); ndhL, NAD(P)H-quinone oxidoreductase subunit L (A3PBU4; by sequence model); ndhN, NAD(P)H-quinone oxidoreductase subunit N (A3PF48; by sequence model)
- Prochlorococcus marinus (strain MIT 9303): ndhB, NAD(P)H-quinone oxidoreductase subunit 2 (A2C7C1; by sequence model); ndhL, NAD(P)H-quinone oxidoreductase subunit L (A2CAP6; by sequence model); ndhN, NAD(P)H-quinone oxidoreductase subunit N (A2CC26; by sequence model); ndhJ, NAD(P)H-quinone oxidoreductase subunit J (A2CCP5; by sequence model); ndhK, NAD(P)H-quinone oxidoreductase subunit K (A2CCP6; by sequence model); ndhC, NAD(P)H-quinone oxidoreductase subunit 3 (A2CCP7; by sequence model); ndhO, NAD(P)H-quinone oxidoreductase subunit O (A2CCZ8; by sequence model); ndhM, NAD(P)H-quinone oxidoreductase subunit M (A2CD36; by sequence model); ndhD, NAD(P)H-quinone oxidoreductase chain 4 (A2CD41; by sequence model); ndhI, NAD(P)H-quinone oxidoreductase subunit I (A2CD59; by sequence model); ndhA, NAD(P)H-quinone oxidoreductase subunit 1 (A2CD61; by sequence model); ndhH, NAD(P)H-quinone oxidoreductase subunit H (A2CD94; by sequence model)
- Prochlorococcus marinus (strain MIT 9312): ndhN, NAD(P)H-quinone oxidoreductase subunit N (Q318I3; by sequence model); ndhL, NAD(P)H-quinone oxidoreductase subunit L (Q31BW4; by sequence model); ndhB, NAD(P)H-quinone oxidoreductase subunit 2 (Q31CA0; by sequence model); ndhC, NAD(P)H-quinone oxidoreductase subunit 3 (Q31CN8; by sequence model); ndhK, NAD(P)H-quinone oxidoreductase subunit K (Q31CN9; by sequence model); ndhH, NAD(P)H-quinone oxidoreductase subunit H (Q31D09; by sequence model); ndhA, NAD(P)H-quinone oxidoreductase subunit 1 (Q31D21; by sequence model); ndhI, NAD(P)H-quinone oxidoreductase subunit I (Q31D22; by sequence model); ndhD, NAD(P)H-quinone oxidoreductase chain 4 (Q31D31; by sequence model); ndhM, NAD(P)H-quinone oxidoreductase subunit M (Q31D36; by sequence model); ndhO, NAD(P)H-quinone oxidoreductase subunit O (Q31D59; by sequence model)
- Prochlorococcus marinus (strain MIT 9313): ndhH, NAD(P)H-quinone oxidoreductase subunit H (Q7TUL1; by sequence model); ndhI, NAD(P)H-quinone oxidoreductase subunit I (Q7TUL5; by sequence model); ndhC, NAD(P)H-quinone oxidoreductase subunit 3 (Q7TUM3; by sequence model); ndhA, NAD(P)H-quinone oxidoreductase subunit 1 (Q7V4D7; by sequence model); ndhD, NAD(P)H-quinone oxidoreductase chain 4 (Q7V4E4; by sequence model); ndhM, NAD(P)H-quinone oxidoreductase subunit M (Q7V4E7; by sequence model); ndhO, NAD(P)H-quinone oxidoreductase subunit O (Q7V4H6; by sequence model); ndhK, NAD(P)H-quinone oxidoreductase subunit K (Q7V4Q5; by sequence model); ndhJ, NAD(P)H-quinone oxidoreductase subunit J (Q7V4Q6; by sequence model); ndhN, NAD(P)H-quinone oxidoreductase subunit N (Q7V543; by sequence model); ndhB, NAD(P)H-quinone oxidoreductase subunit 2 (Q7V626; by sequence model); ndhL, NAD(P)H-quinone oxidoreductase subunit L (Q7V897; by sequence model)
- Prochlorococcus marinus (strain MIT 9515): ndhO, NAD(P)H-quinone oxidoreductase subunit O (A2BU83; by sequence model); ndhM, NAD(P)H-quinone oxidoreductase subunit M (A2BUC1; by sequence model); ndhD, NAD(P)H-quinone oxidoreductase chain 4 (A2BUC6; by sequence model); ndhI, NAD(P)H-quinone oxidoreductase subunit I (A2BUD6; by sequence model); ndhA, NAD(P)H-quinone oxidoreductase subunit 1 (A2BUD7; by sequence model); ndhH, NAD(P)H-quinone oxidoreductase subunit H (A2BUE9; by sequence model); ndhJ, NAD(P)H-quinone oxidoreductase subunit J (A2BUS3; by sequence model); ndhK, NAD(P)H-quinone oxidoreductase subunit K (A2BUS4; by sequence model); ndhC, NAD(P)H-quinone oxidoreductase subunit 3 (A2BUS5; by sequence model); ndhB, NAD(P)H-quinone oxidoreductase subunit 2 (A2BV95; by sequence model); ndhL, NAD(P)H-quinone oxidoreductase subunit L (A2BVN3; by sequence model); ndhN, NAD(P)H-quinone oxidoreductase subunit N (A2BYT7; by sequence model)
- Prochlorococcus marinus (strain NATL1A): ndhO, NAD(P)H-quinone oxidoreductase subunit O (A2BZU7; by sequence model); ndhM, NAD(P)H-quinone oxidoreductase subunit M (A2BZX1; by sequence model); ndhD, NAD(P)H-quinone oxidoreductase chain 4 (A2BZX6; by sequence model); ndhI, NAD(P)H-quinone oxidoreductase subunit I (A2BZY6; by sequence model); ndhA, NAD(P)H-quinone oxidoreductase subunit 1 (A2BZY7; by sequence model); ndhH, NAD(P)H-quinone oxidoreductase subunit H (A2C001; by sequence model); ndhJ, NAD(P)H-quinone oxidoreductase subunit J (A2C0C6; by sequence model); ndhK, NAD(P)H-quinone oxidoreductase subunit K (A2C0C7; by sequence model); ndhC, NAD(P)H-quinone oxidoreductase subunit 3 (A2C0C8; by sequence model); ndhL, NAD(P)H-quinone oxidoreductase subunit L (A2C127; by sequence model); ndhN, NAD(P)H-quinone oxidoreductase subunit N (A2C500; by sequence model)
- Prochlorococcus marinus (strain NATL2A): ndhB, NAD(P)H-quinone oxidoreductase subunit 2 (Q46GY3; by sequence model); ndhJ, NAD(P)H-quinone oxidoreductase subunit J (Q46H82; by sequence model); ndhH, NAD(P)H-quinone oxidoreductase subunit H (Q46HK0; by sequence model); ndhA, NAD(P)H-quinone oxidoreductase subunit 1 (Q46HL3; by sequence model); ndhI, NAD(P)H-quinone oxidoreductase subunit I (Q46HL4; by sequence model); ndhD, NAD(P)H-quinone oxidoreductase chain 4 (Q46HM4; by sequence model); ndhM, NAD(P)H-quinone oxidoreductase subunit M (Q46HM9; by sequence model); ndhO, NAD(P)H-quinone oxidoreductase subunit O (Q46HQ2; by sequence model); ndhN, NAD(P)H-quinone oxidoreductase subunit N (Q46IQ8; by sequence model); ndhL, NAD(P)H-quinone oxidoreductase subunit L (Q46LY0; by sequence model); ndhC, NAD(P)H-quinone oxidoreductase subunit 3 (Q46M04; by sequence model); ndhK, NAD(P)H-quinone oxidoreductase subunit K (Q46M05; by sequence model)
- Prochlorococcus marinus (strain SARG / CCMP1375 / SS120): ndhN, NAD(P)H-quinone oxidoreductase subunit N (Q7V9W1; by sequence model); ndhL, NAD(P)H-quinone oxidoreductase subunit L (Q7VD17; by sequence model); ndhB, NAD(P)H-quinone oxidoreductase subunit 2 (Q7VDE7; by sequence model); ndhC, NAD(P)H-quinone oxidoreductase subunit 3 (Q7VDP3; by sequence model); ndhK, NAD(P)H-quinone oxidoreductase subunit K (Q7VDP4; by sequence model); ndhH, NAD(P)H-quinone oxidoreductase subunit H (Q7VE17; by sequence model); ndhA, NAD(P)H-quinone oxidoreductase subunit 1 (Q7VE30; by sequence model); ndhI, NAD(P)H-quinone oxidoreductase subunit I (Q7VE31; by sequence model); ndhD, NAD(P)H-quinone oxidoreductase chain 4 (Q7VE41; by sequence model); ndhM, NAD(P)H-quinone oxidoreductase subunit M (Q7VE46; by sequence model); ndhO, NAD(P)H-quinone oxidoreductase subunit O (Q7VE72; by sequence model)
- Prochlorococcus marinus subsp. pastoris (strain CCMP1986 / NIES-2087 / MED4): ndhC, NAD(P)H-quinone oxidoreductase subunit 3 (Q7TUF8; by sequence model); ndhI, NAD(P)H-quinone oxidoreductase subunit I (Q7TUH1; by sequence model); ndhN, NAD(P)H-quinone oxidoreductase subunit N (Q7UZU6; by sequence model); ndhL, NAD(P)H-quinone oxidoreductase subunit L (Q7V2B1; by sequence model); ndhB, NAD(P)H-quinone oxidoreductase subunit 2 (Q7V2N8; by sequence model); ndhK, NAD(P)H-quinone oxidoreductase subunit K (Q7V303; by sequence model); ndhJ, NAD(P)H-quinone oxidoreductase subunit J (Q7V304; by sequence model); ndhH, NAD(P)H-quinone oxidoreductase subunit H (Q7V3B0; by sequence model); ndhA, NAD(P)H-quinone oxidoreductase subunit 1 (Q7V3C1; by sequence model); ndhD, NAD(P)H-quinone oxidoreductase chain 4 (Q7V3C8; by sequence model); ndhM, NAD(P)H-quinone oxidoreductase subunit M (Q7V3D1; by sequence model); ndhO, NAD(P)H-quinone oxidoreductase subunit O (Q7V3F4; by sequence model)
- Psathyrotes annua (Annual psathyrotes) (Bulbostylis annua): ndhI, NAD(P)H-quinone oxidoreductase subunit I, chloroplastic (Q8HVM4; by sequence model)
- Pseudoclappia arenaria (False clapdaisy): ndhI, NAD(P)H-quinone oxidoreductase subunit I, chloroplastic (Q8HVM3; by sequence model)
- Pseudotsuga menziesii (Douglas-fir) (Abies menziesii): NAD(P)H-quinone oxidoreductase subunit 5, chloroplastic (P85928; curator inference)
- Psilostrophe gnaphalodes (Dudweed): ndhI, NAD(P)H-quinone oxidoreductase subunit I, chloroplastic (Q8HVM2; by sequence model)
- Psilotum nudum (Whisk fern) (Lycopodium nudum): ndhB1, NAD(P)H-quinone oxidoreductase subunit 2 A, chloroplastic (P0CD36; by sequence model); ndhB2, NAD(P)H-quinone oxidoreductase subunit 2 B, chloroplastic (P0CD37; by sequence model); ndhF, NAD(P)H-quinone oxidoreductase subunit 5, chloroplastic (Q8W8H5); ndhH, NAD(P)H-quinone oxidoreductase subunit H, chloroplastic (Q8WHX3; by sequence model); ndhA, NAD(P)H-quinone oxidoreductase subunit 1, chloroplastic (Q8WHX4; by sequence model); ndhI, NAD(P)H-quinone oxidoreductase subunit I, chloroplastic (Q8WHX5; by sequence model); ndhG, NAD(P)H-quinone oxidoreductase subunit 6, chloroplastic (Q8WHX6); ndhE, NAD(P)H-quinone oxidoreductase subunit 4L, chloroplastic (Q8WHX7; by sequence model); ndhD, NAD(P)H-quinone oxidoreductase chain 4, chloroplastic (Q8WHX8; by sequence model); ndhC, NAD(P)H-quinone oxidoreductase subunit 3, chloroplastic (Q8WI13; by sequence model); ndhK, NAD(P)H-quinone oxidoreductase subunit K, chloroplastic (Q8WI14; by sequence model); ndhJ, NAD(P)H-quinone oxidoreductase subunit J, chloroplastic (Q8WI15; by sequence model)
- Raillardella argentea (Silky raillardella): ndhI, NAD(P)H-quinone oxidoreductase subunit I, chloroplastic (Q8HVM1; by sequence model)
- Ranunculus macranthus (Large buttercup): ndhJ, NAD(P)H-quinone oxidoreductase subunit J, chloroplastic (A1XGP1; by sequence model); ndhK, NAD(P)H-quinone oxidoreductase subunit K, chloroplastic (A1XGP2; by sequence model); ndhC, NAD(P)H-quinone oxidoreductase subunit 3, chloroplastic (A1XGP3; by sequence model); ndhH, NAD(P)H-quinone oxidoreductase subunit H, chloroplastic (A1XGT5; by sequence model); ndhA, NAD(P)H-quinone oxidoreductase subunit 1, chloroplastic (A1XGT6; by sequence model); ndhI, NAD(P)H-quinone oxidoreductase subunit I, chloroplastic (A1XGT7; by sequence model); ndhG, NAD(P)H-quinone oxidoreductase subunit 6, chloroplastic (A1XGT8); ndhE, NAD(P)H-quinone oxidoreductase subunit 4L, chloroplastic (A1XGT9; by sequence model); ndhD, NAD(P)H-quinone oxidoreductase chain 4, chloroplastic (A1XGU1; by sequence model); ndhF, NAD(P)H-quinone oxidoreductase subunit 5, chloroplastic (A1XGU4); ndhB1, NAD(P)H-quinone oxidoreductase subunit 2 A, chloroplastic (P0CD38; by sequence model); ndhB2, NAD(P)H-quinone oxidoreductase subunit 2 B, chloroplastic (P0CD39; by sequence model)
- Ratibida columnifera (Mexican hat) (Ratibida columnaris): ndhI, NAD(P)H-quinone oxidoreductase subunit I, chloroplastic (Q8HVM0; by sequence model)
- Rensonia salvadorica: ndhI, NAD(P)H-quinone oxidoreductase subunit I, chloroplastic (Q8HVL8; by sequence model)
- Riencourtia oblongifolia: ndhI, NAD(P)H-quinone oxidoreductase subunit I, chloroplastic (Q8HVL9; by sequence model)
- Rippkaea orientalis (strain PCC 8801 / RF-1) (Cyanothece sp. (strain PCC 8801)): ndhO, NAD(P)H-quinone oxidoreductase subunit O (B7JVP1; by sequence model); ndhN, NAD(P)H-quinone oxidoreductase subunit N (B7JYJ3; by sequence model); ndhM, NAD(P)H-quinone oxidoreductase subunit M (B7JZ00; by sequence model); ndhA, NAD(P)H-quinone oxidoreductase subunit 1 (B7K0U5; by sequence model); ndhI, NAD(P)H-quinone oxidoreductase subunit I (B7K0U6; by sequence model); ndhK, NAD(P)H-quinone oxidoreductase subunit K (B7K0X4; by sequence model); ndhB, NAD(P)H-quinone oxidoreductase subunit 2 (B7K1G4; by sequence model)
- Rojasianthe superba (White tree sunflower): ndhI, NAD(P)H-quinone oxidoreductase subunit I, chloroplastic (Q8HVL7; by sequence model)
- Rudbeckia hirta (Black-eyed Susan): ndhI, NAD(P)H-quinone oxidoreductase subunit I, chloroplastic (Q8HVL6; by sequence model)
- Rumfordia penninervis (Mexican daisy): ndhI, NAD(P)H-quinone oxidoreductase subunit I, chloroplastic (Q8HVL5; by sequence model)
- Saccharum hybrid (Sugarcane): ndhB1, NAD(P)H-quinone oxidoreductase subunit 2 A, chloroplastic (P0CD40; by sequence model); ndhB2, NAD(P)H-quinone oxidoreductase subunit 2 B, chloroplastic (P0CD41; by sequence model); ndhC, NAD(P)H-quinone oxidoreductase subunit 3, chloroplastic (Q6L394; by sequence model); ndhK, NAD(P)H-quinone oxidoreductase subunit K, chloroplastic (Q6L395; by sequence model); ndhJ, NAD(P)H-quinone oxidoreductase subunit J, chloroplastic (Q6L396; by sequence model); ndhH, NAD(P)H-quinone oxidoreductase subunit H, chloroplastic (Q6L3D4; by sequence model); ndhA, NAD(P)H-quinone oxidoreductase subunit 1, chloroplastic (Q6L3D5; by sequence model); ndhI, NAD(P)H-quinone oxidoreductase subunit I, chloroplastic (Q6L3D6; by sequence model); ndhG, NAD(P)H-quinone oxidoreductase subunit 6, chloroplastic (Q6L3D7); ndhE, NAD(P)H-quinone oxidoreductase subunit 4L, chloroplastic (Q6L3D8; by sequence model); ndhD, NAD(P)H-quinone oxidoreductase chain 4, chloroplastic (Q6L3E0; by sequence model); ndhF, NAD(P)H-quinone oxidoreductase subunit 5, chloroplastic (Q6L3E3)
